Glycan: Celloheptaose
KEGG glycan G01455
Also called: Maltoheptaose; (Glc)7

## Properties
* Mass: 1153
* Composition: (Glc)7

## Comment
* Same as: C06216

## References
* Weiskopf AS et al. Characterization of oligosaccharide composition and structure by quadrupole ion trap mass spectrometry. Rapid Commun Mass Spectrom 11:1493-504 (1997) PMID:9332019
